# Kmt2d
Organism: Mus musculus
Protein name: Histone-lysine N-methyltransferase 2D

Ligands in cell-cell communication lists:
Ctnnb1 (Catenin beta-1): listed by Ding 2016